hnRNPA2B1, an RNA-binding protein, can function as an m6A reader and is involved in RNA transport, processing or splicing
hnRNPA2B1: a nuclear DNA sensor in antiviral immunity. Xingli Zhang, et al. Cell Res. 2019 Nov;29(11):879-880. PMC6889404, F1

hnRNPA2B1, an RNA-binding protein, can function as an m6A reader and is involved in RNA transport, processing or splicing. Upon recognition of viral DNA, hnRNPA2B1 dimerizes and then is demethylated by JMJD6, which results in nucleocytoplasmic translocation of hnRNPA2B1 and consequently the activation of TBK1-IRF3 pathway. In parallel, hnRNPA2B1 promotes RNA m6A modification, nucleocytoplasmic trafficking, and translation of cgas, Ifi16 and Sting mRNAs to amplify the antiviral innate immune response

Possible Homo sapiens genes, matched automatically to the figure's text: IRF3, TBK1, CGAS, IFI16, HNRNPA2B1, JMJD6, FTO
